# 50S ribosomal protein L3 (rplC, PA4263)

Organism: Pseudomonas aeruginosa PAO1
Location: Cytoplasmic
General function: cellular protein metabolic process, translation
Specific function: structural constituent of ribosome

## Gene Ontology
Component: intracellular; ribosome
Function: structural constituent of ribosome
Process: cellular protein metabolic process; translation